Compound: 2,4-Dioxotetrahydropyrimidine D-ribonucleotide
KEGG compound C04639

Properties:
- Formula: C9H15N2O9P
- Exact mass: 326.0515
- Mol weight: 326.20

Reactions:
- 2,4-Dioxotetrahydropyrimidine D-ribonucleotide + Diphosphate <=> 5,6-Dihydrouracil + 5-Phospho-alpha-D-ribose 1-diphosphate (R04346, EC 2.4.2.20)

Cross-references:
- PubChem: 7228
- PDB-CCD: H2U[PDBj]
- NIKKAJI: J2.752.464H
